The POMC System on Glucose Homeostasis and Potential Therapeutic Targets for Obesity and Diabetes
Effects of the POMC System on Glucose Homeostasis and Potential Therapeutic Targets for Obesity and Diabetes. Dan Yang, et al. Diabetes Metab Syndr Obes. 2022;15:2939-2950. PMC9521683, F2

Leptin- and insulin-related signaling pathways in pro-opiomelanocortin (POMC) neurons. Leptin and insulin bind to their corresponding receptors and activate related signaling pathways, especially the phosphoinositide 3-kinase (PI3K) signaling pathway, which play important roles in glucose metabolism mediated by POMC neurons in the arcuate nucleus.

Text mining of the figure suggests these Homo sapiens genes: FOXO1, INSR, STAT3, PLCG1, TRPC5, PDE3B, ARC, AGRP, JAK2, LEPR
Text mining of the figure suggests these Mus musculus genes: Foxo1, Insr, Stat3, Plcg1, Trpc5, Pde3b, Arc, Agrp, Jak2, Lepr, Acc
